Pathway: lipopolysaccharide biosynthesis
Organism: Citrobacter koseri (strain ATCC BAA-895 / CDC 4225-83 / SGSC4696)

Class: Bacterial outer membrane biogenesis

Member: 2-dehydro-3-deoxyphosphooctonate aldolase, gene kdsA (CKO_01279), UniProt A8AG06, EC 2.5.1.55
  D-arabinose 5-phosphate + phosphoenolpyruvate + H2O = 3-deoxy-alpha-D-manno-2-octulosonate-8-phosphate + phosphate [RHEA:14053]
  Location: Cytoplasm
  Evidence for the pathway: by sequence model
Member: 3-deoxy-manno-octulosonate cytidylyltransferase, gene kdsB (CKO_02152), UniProt A8AIG3, EC 2.7.7.38
  3-deoxy-alpha-D-manno-oct-2-ulosonate + CTP = CMP-3-deoxy-beta-D-manno-octulosonate + diphosphate [RHEA:23448]
  Location: Cytoplasm
  Evidence for the pathway: by sequence model
